Ozone (part 10 of 46)
Homo sapiens, Comparative Toxicogenomics Database, MeSH D010126

- [Air Pollutants results in increased abundance of Ozone] which results in increased secretion of CXCL8 protein (PMID 21621609)
- [Aripiprazole co-treated with Ozone] results in increased expression of CXCL8 mRNA (PMID 31476115)
- [Aripiprazole co-treated with Ozone] results in increased secretion of CXCL8 protein (PMID 31476115)
- Aripiprazole promotes the reaction [Ozone results in increased expression of CXCL8 mRNA] (PMID 31476115)
- [Ascorbic Acid co-treated with alpha-Tocopherol co-treated with ferulic acid] inhibits the reaction [[Ozone co-treated with Oxygen] results in increased expression of CXCL8 mRNA] (PMID 26270818)
- Dicumarol inhibits the reaction [Ozone results in increased expression of CXCL8 mRNA] (PMID 19059883)
- [Dust co-treated with Ozone] results in increased expression of CXCL8 mRNA (PMID 29767793)
- ferric ammonium citrate inhibits the reaction [Ozone results in increased expression of CXCL8 mRNA] (PMID 24862973)
- ferric ammonium citrate inhibits the reaction [Ozone results in increased secretion of CXCL8 protein] (PMID 24862973)
- Glutathione analog inhibits the reaction [Ozone results in increased expression of CXCL8 protein] (PMID 15379216)
- GSTM1 inhibits the reaction [[Air Pollutants results in increased abundance of Ozone] which results in increased secretion of CXCL8 protein] (PMID 21621609)
- NQO1 protein promotes the reaction [Ozone results in increased expression of CXCL8 mRNA] (PMID 19059883)
- [Ozone co-treated with Oxygen] results in increased expression of CXCL8 mRNA (PMID 26270818)
- Ozone promotes the reaction [Vehicle Emissions results in increased expression of CXCL8 protein] (PMID 16819095)
- Protein Kinase Inhibitors inhibits the reaction [Ozone results in increased expression of CXCL8 protein] (PMID 25303742)
- ralimetinib inhibits the reaction [Ozone results in increased expression of CXCL8 mRNA] (PMID 29925859)
- SFTPA1 protein promotes the reaction [Ozone results in increased expression of CXCL8 protein] (PMID 11781168)
- SFTPA2 protein promotes the reaction [Ozone results in increased expression of CXCL8 protein] (PMID 11781168)
- TEMPO inhibits the reaction [Ozone results in increased expression of CXCL8 mRNA] (PMID 19162161)
- TEMPO inhibits the reaction [Ozone results in increased expression of CXCL8 protein] (PMID 19162161)
- TEMPO inhibits the reaction [Ozone results in increased secretion of CXCL8 protein] (PMID 19162161)
- trans-1,4-Bis(2-chlorobenzaminomethyl)cyclohexane Dihydrochloride promotes the reaction [Ozone results in increased expression of CXCL8 mRNA] (PMID 31476115)
- [Air Pollutants results in increased abundance of Ozone] which affects the expression of CXCR2 mRNA (PMID 35430440)
- [Aripiprazole co-treated with Ozone] results in increased expression of CXCR5 mRNA (PMID 31476115)
- [Aripiprazole co-treated with Ozone] results in increased expression of CXCR6 mRNA (PMID 31476115)
- [Acrolein co-treated with methacrylaldehyde co-treated with alpha-pinene co-treated with Ozone] results in increased oxidation of CXXC1 mRNA (PMID 32699268)
- [Air Pollutants results in increased abundance of [Acrolein co-treated with methacrylaldehyde co-treated with alpha-pinene co-treated with Ozone]] which results in increased oxidation of CXXC1 mRNA (PMID 32699268)
- [Volatile Organic Compounds co-treated with Ozone] results in increased oxidation of CXXC1 mRNA (PMID 32699268)
- [Acrolein co-treated with methacrylaldehyde co-treated with alpha-pinene co-treated with Ozone] results in decreased expression of CYB561D1 mRNA (PMID 32699268)
- [Air Pollutants results in increased abundance of [Acrolein co-treated with methacrylaldehyde co-treated with alpha-pinene co-treated with Ozone]] which results in decreased expression of CYB561D1 mRNA (PMID 32699268)
- [Volatile Organic Compounds co-treated with Ozone] results in decreased expression of CYB561D1 mRNA (PMID 32699268)
- [Acrolein co-treated with methacrylaldehyde co-treated with alpha-pinene co-treated with Ozone] results in increased expression of CYB5B mRNA (PMID 32699268)
- [Air Pollutants results in increased abundance of [Acrolein co-treated with methacrylaldehyde co-treated with alpha-pinene co-treated with Ozone]] which results in increased expression of CYB5B mRNA (PMID 32699268)
- [Air Pollutants results in increased abundance of Ozone] which affects the expression of CYB5B mRNA (PMID 35430440)
- [Volatile Organic Compounds co-treated with Ozone] results in increased expression of CYB5B mRNA (PMID 32699268)
- [Acrolein co-treated with methacrylaldehyde co-treated with alpha-pinene co-treated with Ozone] results in increased oxidation of CYB5D1 mRNA (PMID 32699268)
- [Air Pollutants results in increased abundance of [Acrolein co-treated with methacrylaldehyde co-treated with alpha-pinene co-treated with Ozone]] which results in increased oxidation of CYB5D1 mRNA (PMID 32699268)
- [Air Pollutants results in increased abundance of Ozone] which affects the expression of CYB5D1 mRNA (PMID 35430440)
- [Volatile Organic Compounds co-treated with Ozone] results in increased oxidation of CYB5D1 mRNA (PMID 32699268)
- [Air Pollutants results in increased abundance of Ozone] which affects the expression of CYB5RL mRNA (PMID 35430440)
- [Air Pollutants results in increased abundance of Ozone] which affects the expression of CYBB mRNA (PMID 35430440)
- [Aripiprazole co-treated with Ozone] results in increased expression of CYBB mRNA (PMID 31476115)
- [Acrolein co-treated with methacrylaldehyde co-treated with Ozone] results in increased oxidation of CYCS mRNA (PMID 32845096)
- [Air Pollutants results in increased abundance of Ozone] which affects the expression of CYHR1 mRNA (PMID 35430440)
- [Aripiprazole co-treated with Ozone] results in increased expression of CYLD mRNA (PMID 31476115)
- [Acrolein co-treated with methacrylaldehyde co-treated with alpha-pinene co-treated with Ozone] results in increased oxidation of CYP1A1 mRNA (PMID 32699268)
- [Air Pollutants results in increased abundance of [Acrolein co-treated with methacrylaldehyde co-treated with alpha-pinene co-treated with Ozone]] which results in increased oxidation of CYP1A1 mRNA (PMID 32699268)
- [Volatile Organic Compounds co-treated with Ozone] results in increased oxidation of CYP1A1 mRNA (PMID 32699268)
- [Air Pollutants results in increased abundance of Ozone] which affects the expression of CYP26C1 mRNA (PMID 35430440)
- [Acrolein co-treated with methacrylaldehyde co-treated with alpha-pinene co-treated with Ozone] results in increased oxidation of CYP4B1 mRNA (PMID 32699268)
- [Air Pollutants results in increased abundance of [Acrolein co-treated with methacrylaldehyde co-treated with alpha-pinene co-treated with Ozone]] which results in increased oxidation of CYP4B1 mRNA (PMID 32699268)
- [Volatile Organic Compounds co-treated with Ozone] results in increased oxidation of CYP4B1 mRNA (PMID 32699268)
- [Air Pollutants results in increased abundance of Ozone] which affects the expression of CYP4F3 mRNA (PMID 35430440)
- [Air Pollutants results in increased abundance of Ozone] which affects the expression of CYSLTR1 mRNA (PMID 35430440)
- [Air Pollutants results in increased abundance of Ozone] which affects the expression of CYSLTR2 mRNA (PMID 35430440)
- [Acrolein co-treated with methacrylaldehyde co-treated with alpha-pinene co-treated with Ozone] results in increased oxidation of CYTH1 mRNA (PMID 32699268)
- [Air Pollutants results in increased abundance of [Acrolein co-treated with methacrylaldehyde co-treated with alpha-pinene co-treated with Ozone]] which results in increased oxidation of CYTH1 mRNA (PMID 32699268)
- [Volatile Organic Compounds co-treated with Ozone] results in increased oxidation of CYTH1 mRNA (PMID 32699268)
- [Air Pollutants results in increased abundance of Ozone] which affects the expression of CYTH2 mRNA (PMID 35430440)
- [Acrolein co-treated with methacrylaldehyde co-treated with alpha-pinene co-treated with Ozone] results in decreased expression of CYTOR mRNA (PMID 32699268)
- [Air Pollutants results in increased abundance of [Acrolein co-treated with methacrylaldehyde co-treated with alpha-pinene co-treated with Ozone]] which results in decreased expression of CYTOR mRNA (PMID 32699268)
- [Volatile Organic Compounds co-treated with Ozone] results in decreased expression of CYTOR mRNA (PMID 32699268)
- [Acrolein co-treated with methacrylaldehyde co-treated with alpha-pinene co-treated with Ozone] results in decreased expression of DAG1 mRNA (PMID 32699268)
- [Air Pollutants results in increased abundance of [Acrolein co-treated with methacrylaldehyde co-treated with alpha-pinene co-treated with Ozone]] which results in decreased expression of DAG1 mRNA (PMID 32699268)
- [Volatile Organic Compounds co-treated with Ozone] results in decreased expression of DAG1 mRNA (PMID 32699268)
- [Air Pollutants results in increased abundance of Ozone] which affects the expression of DALRD3 mRNA (PMID 35430440)
- [Air Pollutants results in increased abundance of Ozone] which affects the expression of DAP3 mRNA (PMID 35430440)
- [Acrolein co-treated with methacrylaldehyde co-treated with Ozone] results in increased oxidation of DARS mRNA (PMID 32845096)
- [Acrolein co-treated with methacrylaldehyde co-treated with alpha-pinene co-treated with Ozone] results in increased oxidation of DARS1 mRNA (PMID 32699268)
- [Air Pollutants results in increased abundance of [Acrolein co-treated with methacrylaldehyde co-treated with alpha-pinene co-treated with Ozone]] which results in increased oxidation of DARS1 mRNA (PMID 32699268)
- [Volatile Organic Compounds co-treated with Ozone] results in increased oxidation of DARS1 mRNA (PMID 32699268)
- [Acrolein co-treated with methacrylaldehyde co-treated with alpha-pinene co-treated with Ozone] affects the expression of DARS2 mRNA (PMID 32699268)
- [Air Pollutants results in increased abundance of [Acrolein co-treated with methacrylaldehyde co-treated with alpha-pinene co-treated with Ozone]] which affects the expression of DARS2 mRNA (PMID 32699268)
- [Volatile Organic Compounds co-treated with Ozone] affects the expression of DARS2 mRNA (PMID 32699268)
- [Acrolein co-treated with methacrylaldehyde co-treated with alpha-pinene co-treated with Ozone] results in increased oxidation of DAXX mRNA (PMID 32699268)
- [Acrolein co-treated with methacrylaldehyde co-treated with Ozone] results in increased oxidation of DAXX mRNA (PMID 32845096)
- [Air Pollutants results in increased abundance of [Acrolein co-treated with methacrylaldehyde co-treated with alpha-pinene co-treated with Ozone]] which results in increased oxidation of DAXX mRNA (PMID 32699268)
- [Volatile Organic Compounds co-treated with Ozone] results in increased oxidation of DAXX mRNA (PMID 32699268)
- [Acrolein co-treated with methacrylaldehyde co-treated with alpha-pinene co-treated with Ozone] results in increased oxidation of DBF4 mRNA (PMID 32699268)
- [Air Pollutants results in increased abundance of [Acrolein co-treated with methacrylaldehyde co-treated with alpha-pinene co-treated with Ozone]] which results in increased oxidation of DBF4 mRNA (PMID 32699268)
- [Volatile Organic Compounds co-treated with Ozone] results in increased oxidation of DBF4 mRNA (PMID 32699268)
- [Air Pollutants results in increased abundance of Ozone] which affects the expression of DBI mRNA (PMID 35430440)
- [Air Pollutants results in increased abundance of Ozone] which affects the expression of DBN1 mRNA (PMID 35430440)
- [Air Pollutants results in increased abundance of Ozone] which affects the expression of DBNL mRNA (PMID 35430440)
- [Acrolein co-treated with methacrylaldehyde co-treated with alpha-pinene co-treated with Ozone] results in decreased expression of DCAF11 mRNA (PMID 32699268)
- [Acrolein co-treated with methacrylaldehyde co-treated with Ozone] results in decreased expression of DCAF11 mRNA (PMID 32845096)
- [Air Pollutants results in increased abundance of [Acrolein co-treated with methacrylaldehyde co-treated with alpha-pinene co-treated with Ozone]] which results in decreased expression of DCAF11 mRNA (PMID 32699268)
- [Air Pollutants results in increased abundance of Ozone] which affects the expression of DCAF11 mRNA (PMID 35430440)
- [Volatile Organic Compounds co-treated with Ozone] results in decreased expression of DCAF11 mRNA (PMID 32699268)
- [Acrolein co-treated with methacrylaldehyde co-treated with alpha-pinene co-treated with Ozone] results in increased oxidation of DCAF12 mRNA (PMID 32699268)
- [Air Pollutants results in increased abundance of [Acrolein co-treated with methacrylaldehyde co-treated with alpha-pinene co-treated with Ozone]] which results in increased oxidation of DCAF12 mRNA (PMID 32699268)
- [Volatile Organic Compounds co-treated with Ozone] results in increased oxidation of DCAF12 mRNA (PMID 32699268)
- [Acrolein co-treated with methacrylaldehyde co-treated with alpha-pinene co-treated with Ozone] results in decreased expression of DCAF13 mRNA (PMID 32699268)
- [Air Pollutants results in increased abundance of [Acrolein co-treated with methacrylaldehyde co-treated with alpha-pinene co-treated with Ozone]] which results in decreased expression of DCAF13 mRNA (PMID 32699268)
- [Volatile Organic Compounds co-treated with Ozone] results in decreased expression of DCAF13 mRNA (PMID 32699268)
- [Air Pollutants results in increased abundance of Ozone] which affects the expression of DCAF7 mRNA (PMID 35430440)
- [Acrolein co-treated with methacrylaldehyde co-treated with alpha-pinene co-treated with Ozone] results in decreased expression of DCAKD mRNA (PMID 32699268)
- [Air Pollutants results in increased abundance of [Acrolein co-treated with methacrylaldehyde co-treated with alpha-pinene co-treated with Ozone]] which results in decreased expression of DCAKD mRNA (PMID 32699268)
- [Volatile Organic Compounds co-treated with Ozone] results in decreased expression of DCAKD mRNA (PMID 32699268)
- [Acrolein co-treated with methacrylaldehyde co-treated with alpha-pinene co-treated with Ozone] results in increased oxidation of DCK mRNA (PMID 32699268)
- [Air Pollutants results in increased abundance of [Acrolein co-treated with methacrylaldehyde co-treated with alpha-pinene co-treated with Ozone]] which results in increased oxidation of DCK mRNA (PMID 32699268)
- [Volatile Organic Compounds co-treated with Ozone] results in increased oxidation of DCK mRNA (PMID 32699268)
- [Air Pollutants results in increased abundance of Ozone] which affects the expression of DCLRE1C mRNA (PMID 35430440)
- [Air Pollutants results in increased abundance of Ozone] which affects the expression of DCPH1 mRNA (PMID 35430440)
- [Acrolein co-treated with methacrylaldehyde co-treated with alpha-pinene co-treated with Ozone] results in increased oxidation of DCTD mRNA (PMID 32699268)
- [Air Pollutants results in increased abundance of [Acrolein co-treated with methacrylaldehyde co-treated with alpha-pinene co-treated with Ozone]] which results in increased oxidation of DCTD mRNA (PMID 32699268)
- [Volatile Organic Compounds co-treated with Ozone] results in increased oxidation of DCTD mRNA (PMID 32699268)
- [Acrolein co-treated with methacrylaldehyde co-treated with alpha-pinene co-treated with Ozone] results in increased oxidation of DCTN1 mRNA (PMID 32699268)
- [Air Pollutants results in increased abundance of [Acrolein co-treated with methacrylaldehyde co-treated with alpha-pinene co-treated with Ozone]] which results in increased oxidation of DCTN1 mRNA (PMID 32699268)
- [Air Pollutants results in increased abundance of Ozone] which affects the expression of DCTN1 mRNA (PMID 35430440)
- [Volatile Organic Compounds co-treated with Ozone] results in increased oxidation of DCTN1 mRNA (PMID 32699268)
- [Acrolein co-treated with methacrylaldehyde co-treated with alpha-pinene co-treated with Ozone] results in increased oxidation of DCTN2 mRNA (PMID 32699268)
- [Acrolein co-treated with methacrylaldehyde co-treated with Ozone] results in increased oxidation of DCTN2 mRNA (PMID 32845096)
- [Air Pollutants results in increased abundance of [Acrolein co-treated with methacrylaldehyde co-treated with alpha-pinene co-treated with Ozone]] which results in increased oxidation of DCTN2 mRNA (PMID 32699268)
- [Volatile Organic Compounds co-treated with Ozone] results in increased oxidation of DCTN2 mRNA (PMID 32699268)
- [Air Pollutants results in increased abundance of Ozone] which affects the expression of DCTN5 mRNA (PMID 35430440)
- [Acrolein co-treated with methacrylaldehyde co-treated with alpha-pinene co-treated with Ozone] results in decreased expression of and results in increased oxidation of DCUN1D5 mRNA (PMID 32699268)
- [Air Pollutants results in increased abundance of [Acrolein co-treated with methacrylaldehyde co-treated with alpha-pinene co-treated with Ozone]] which results in decreased expression of and results in increased oxidation of DCUN1D5 mRNA (PMID 32699268)
- [Volatile Organic Compounds co-treated with Ozone] results in decreased expression of and results in increased oxidation of DCUN1D5 mRNA (PMID 32699268)
- [Air Pollutants results in increased abundance of Ozone] which affects the expression of DDAH2 mRNA (PMID 35430440)
- [Acrolein co-treated with methacrylaldehyde co-treated with alpha-pinene co-treated with Ozone] results in increased expression of DDIAS mRNA (PMID 32699268)
- [Air Pollutants results in increased abundance of [Acrolein co-treated with methacrylaldehyde co-treated with alpha-pinene co-treated with Ozone]] which results in increased expression of DDIAS mRNA (PMID 32699268)
- [Volatile Organic Compounds co-treated with Ozone] results in increased expression of DDIAS mRNA (PMID 32699268)
- [Air Pollutants results in increased abundance of Ozone] which affects the expression of DDIT3 mRNA (PMID 35430440)
- [[Ozone results in increased oxidation of dimethylselenide] which results in decreased expression of DDIT4-AS1 mRNA] which results in decreased expression of DDIT4 mRNA (PMID 33656867)
- [Ozone results in increased oxidation of dimethylselenide] which results in decreased expression of DDIT4-AS1 mRNA (PMID 33656867)
- [Acrolein co-treated with methacrylaldehyde co-treated with alpha-pinene co-treated with Ozone] results in increased expression of DDOST mRNA (PMID 32699268)
- [Air Pollutants results in increased abundance of [Acrolein co-treated with methacrylaldehyde co-treated with alpha-pinene co-treated with Ozone]] which results in increased expression of DDOST mRNA (PMID 32699268)
- [Volatile Organic Compounds co-treated with Ozone] results in increased expression of DDOST mRNA (PMID 32699268)
- [Acrolein co-treated with methacrylaldehyde co-treated with alpha-pinene co-treated with Ozone] results in increased expression of DDX10 mRNA (PMID 32699268)
- [Air Pollutants results in increased abundance of [Acrolein co-treated with methacrylaldehyde co-treated with alpha-pinene co-treated with Ozone]] which results in increased expression of DDX10 mRNA (PMID 32699268)
- [Volatile Organic Compounds co-treated with Ozone] results in increased expression of DDX10 mRNA (PMID 32699268)
- [Acrolein co-treated with methacrylaldehyde co-treated with alpha-pinene co-treated with Ozone] results in decreased expression of and results in increased oxidation of DDX17 mRNA (PMID 32699268)
- [Acrolein co-treated with methacrylaldehyde co-treated with Ozone] results in increased expression of and results in increased oxidation of DDX17 mRNA (PMID 32845096)
- [Air Pollutants results in increased abundance of [Acrolein co-treated with methacrylaldehyde co-treated with alpha-pinene co-treated with Ozone]] which results in decreased expression of and results in increased oxidation of DDX17 mRNA (PMID 32699268)
- [Volatile Organic Compounds co-treated with Ozone] results in decreased expression of and results in increased oxidation of DDX17 mRNA (PMID 32699268)
- [Air Pollutants results in increased abundance of Ozone] which affects the expression of DDX19B mRNA (PMID 35430440)
- [Acrolein co-treated with methacrylaldehyde co-treated with alpha-pinene co-treated with Ozone] results in increased oxidation of DDX23 mRNA (PMID 32699268)
- [Air Pollutants results in increased abundance of [Acrolein co-treated with methacrylaldehyde co-treated with alpha-pinene co-treated with Ozone]] which results in increased oxidation of DDX23 mRNA (PMID 32699268)
- [Volatile Organic Compounds co-treated with Ozone] results in increased oxidation of DDX23 mRNA (PMID 32699268)
- [Air Pollutants results in increased abundance of Ozone] which affects the expression of DDX24 mRNA (PMID 35430440)
- [Acrolein co-treated with methacrylaldehyde co-treated with alpha-pinene co-treated with Ozone] affects the expression of and affects the oxidation of DDX3X mRNA (PMID 32699268)
- [Acrolein co-treated with methacrylaldehyde co-treated with Ozone] results in increased oxidation of DDX3X mRNA (PMID 32845096)
- [Air Pollutants results in increased abundance of [Acrolein co-treated with methacrylaldehyde co-treated with alpha-pinene co-treated with Ozone]] which affects the expression of and affects the oxidation of DDX3X mRNA (PMID 32699268)
- [Volatile Organic Compounds co-treated with Ozone] affects the expression of and affects the oxidation of DDX3X mRNA (PMID 32699268)
- [Acrolein co-treated with methacrylaldehyde co-treated with Ozone] results in increased oxidation of DDX3Y mRNA (PMID 32845096)
- [Acrolein co-treated with methacrylaldehyde co-treated with alpha-pinene co-treated with Ozone] results in increased oxidation of DDX41 mRNA (PMID 32699268)
- [Air Pollutants results in increased abundance of [Acrolein co-treated with methacrylaldehyde co-treated with alpha-pinene co-treated with Ozone]] which results in increased oxidation of DDX41 mRNA (PMID 32699268)
- [Volatile Organic Compounds co-treated with Ozone] results in increased oxidation of DDX41 mRNA (PMID 32699268)
- [Acrolein co-treated with methacrylaldehyde co-treated with alpha-pinene co-treated with Ozone] results in increased oxidation of DDX42 mRNA (PMID 32699268)
- [Air Pollutants results in increased abundance of [Acrolein co-treated with methacrylaldehyde co-treated with alpha-pinene co-treated with Ozone]] which results in increased oxidation of DDX42 mRNA (PMID 32699268)
- [Volatile Organic Compounds co-treated with Ozone] results in increased oxidation of DDX42 mRNA (PMID 32699268)
- [Acrolein co-treated with methacrylaldehyde co-treated with alpha-pinene co-treated with Ozone] results in increased oxidation of DDX46 mRNA (PMID 32699268)
- [Air Pollutants results in increased abundance of [Acrolein co-treated with methacrylaldehyde co-treated with alpha-pinene co-treated with Ozone]] which results in increased oxidation of DDX46 mRNA (PMID 32699268)
- [Volatile Organic Compounds co-treated with Ozone] results in increased oxidation of DDX46 mRNA (PMID 32699268)
- [Acrolein co-treated with methacrylaldehyde co-treated with alpha-pinene co-treated with Ozone] affects the expression of and affects the oxidation of DDX5 mRNA (PMID 32699268)
- [Air Pollutants results in increased abundance of [Acrolein co-treated with methacrylaldehyde co-treated with alpha-pinene co-treated with Ozone]] which affects the expression of and affects the oxidation of DDX5 mRNA (PMID 32699268)
- [Volatile Organic Compounds co-treated with Ozone] affects the expression of and affects the oxidation of DDX5 mRNA (PMID 32699268)
- [Air Pollutants results in increased abundance of Ozone] which affects the expression of DDX54 mRNA (PMID 35430440)
- [Acrolein co-treated with methacrylaldehyde co-treated with alpha-pinene co-treated with Ozone] results in increased oxidation of DDX55 mRNA (PMID 32699268)
- [Air Pollutants results in increased abundance of [Acrolein co-treated with methacrylaldehyde co-treated with alpha-pinene co-treated with Ozone]] which results in increased oxidation of DDX55 mRNA (PMID 32699268)
- [Volatile Organic Compounds co-treated with Ozone] results in increased oxidation of DDX55 mRNA (PMID 32699268)
- [Acrolein co-treated with methacrylaldehyde co-treated with alpha-pinene co-treated with Ozone] results in increased oxidation of DDX56 mRNA (PMID 32699268)
- [Acrolein co-treated with methacrylaldehyde co-treated with Ozone] results in increased oxidation of DDX56 mRNA (PMID 32845096)
- [Air Pollutants results in increased abundance of [Acrolein co-treated with methacrylaldehyde co-treated with alpha-pinene co-treated with Ozone]] which results in increased oxidation of DDX56 mRNA (PMID 32699268)
- [Volatile Organic Compounds co-treated with Ozone] results in increased oxidation of DDX56 mRNA (PMID 32699268)
- [[Ozone results in increased oxidation of dimethylselenide] which results in increased expression of DDX59-AS1 mRNA] which results in increased expression of DDX59 mRNA (PMID 33656867)
- [Ozone results in increased oxidation of dimethylselenide] which results in increased expression of DDX59-AS1 mRNA (PMID 33656867)
- [Air Pollutants results in increased abundance of Ozone] which affects the expression of DEAF1 mRNA (PMID 35430440)
- [Air Pollutants results in increased abundance of Ozone] which affects the expression of DEDD2 mRNA (PMID 35430440)
- [Air Pollutants results in increased abundance of Ozone] which affects the expression of DEF6 mRNA (PMID 35430440)
- [Air Pollutants results in increased abundance of Ozone] which affects the expression of DEF8 mRNA (PMID 35430440)
- [Air Pollutants results in increased abundance of Ozone] which affects the expression of DENND2D mRNA (PMID 35430440)
- [Acrolein co-treated with methacrylaldehyde co-treated with alpha-pinene co-treated with Ozone] results in increased oxidation of DENND3 mRNA (PMID 32699268)
- [Acrolein co-treated with methacrylaldehyde co-treated with Ozone] results in increased oxidation of DENND3 mRNA (PMID 32845096)
- [Air Pollutants results in increased abundance of [Acrolein co-treated with methacrylaldehyde co-treated with alpha-pinene co-treated with Ozone]] which results in increased oxidation of DENND3 mRNA (PMID 32699268)
- [Air Pollutants results in increased abundance of Ozone] which affects the expression of DENND3 mRNA (PMID 35430440)
- [Volatile Organic Compounds co-treated with Ozone] results in increased oxidation of DENND3 mRNA (PMID 32699268)
- [Air Pollutants results in increased abundance of Ozone] which affects the expression of DENND4B mRNA (PMID 35430440)
- [Air Pollutants results in increased abundance of Ozone] which affects the expression of DENND5A mRNA (PMID 35430440)
- [Acrolein co-treated with methacrylaldehyde co-treated with alpha-pinene co-treated with Ozone] results in decreased expression of DET1 mRNA (PMID 32699268)
- [Air Pollutants results in increased abundance of [Acrolein co-treated with methacrylaldehyde co-treated with alpha-pinene co-treated with Ozone]] which results in decreased expression of DET1 mRNA (PMID 32699268)
- [Volatile Organic Compounds co-treated with Ozone] results in decreased expression of DET1 mRNA (PMID 32699268)
- [Acrolein co-treated with methacrylaldehyde co-treated with alpha-pinene co-treated with Ozone] results in decreased expression of DEXI mRNA (PMID 32699268)
- [Air Pollutants results in increased abundance of [Acrolein co-treated with methacrylaldehyde co-treated with alpha-pinene co-treated with Ozone]] which results in decreased expression of DEXI mRNA (PMID 32699268)
- [Volatile Organic Compounds co-treated with Ozone] results in decreased expression of DEXI mRNA (PMID 32699268)
- [Air Pollutants results in increased abundance of Ozone] which affects the expression of DGAT1 mRNA (PMID 35430440)
- [Acrolein co-treated with methacrylaldehyde co-treated with alpha-pinene co-treated with Ozone] results in increased oxidation of DGCR8 mRNA (PMID 32699268)
- [Acrolein co-treated with methacrylaldehyde co-treated with Ozone] results in increased oxidation of DGCR8 mRNA (PMID 32845096)
- [Air Pollutants results in increased abundance of [Acrolein co-treated with methacrylaldehyde co-treated with alpha-pinene co-treated with Ozone]] which results in increased oxidation of DGCR8 mRNA (PMID 32699268)
- [Volatile Organic Compounds co-treated with Ozone] results in increased oxidation of DGCR8 mRNA (PMID 32699268)
- [Acrolein co-treated with methacrylaldehyde co-treated with alpha-pinene co-treated with Ozone] results in increased oxidation of DGKA mRNA (PMID 32699268)
- [Air Pollutants results in increased abundance of [Acrolein co-treated with methacrylaldehyde co-treated with alpha-pinene co-treated with Ozone]] which results in increased oxidation of DGKA mRNA (PMID 32699268)
- [Volatile Organic Compounds co-treated with Ozone] results in increased oxidation of DGKA mRNA (PMID 32699268)
- [Acrolein co-treated with methacrylaldehyde co-treated with alpha-pinene co-treated with Ozone] results in decreased expression of DGKH mRNA (PMID 32699268)
- [Air Pollutants results in increased abundance of [Acrolein co-treated with methacrylaldehyde co-treated with alpha-pinene co-treated with Ozone]] which results in decreased expression of DGKH mRNA (PMID 32699268)
- [Volatile Organic Compounds co-treated with Ozone] results in decreased expression of DGKH mRNA (PMID 32699268)
- [Air Pollutants results in increased abundance of Ozone] which affects the expression of DGKQ mRNA (PMID 35430440)
- [Acrolein co-treated with methacrylaldehyde co-treated with alpha-pinene co-treated with Ozone] results in decreased expression of and results in increased oxidation of DGLUCY mRNA (PMID 32699268)
- [Acrolein co-treated with methacrylaldehyde co-treated with Ozone] results in decreased expression of and results in increased oxidation of DGLUCY mRNA (PMID 32845096)
